Pyridoxal 5'-phosphate salvage in Shewanella pealeana (strain ATCC 700345 / ANG-SQ1)

Class: Cofactor metabolism

Sub-pathway: pyridoxal 5'-phosphate from pyridoxamine 5'-phosphate
Step 1 of 1: Pyridoxine/pyridoxamine 5'-phosphate oxidase, gene pdxH (Spea_2477), UniProt A8H5G0, EC 1.4.3.5
  pyridoxamine 5'-phosphate + O2 + H2O = pyridoxal 5'-phosphate + H2O2 + NH4(+) [RHEA:15817]
  pyridoxine 5'-phosphate + O2 = pyridoxal 5'-phosphate + H2O2 [RHEA:15149]
  Cofactors: FMN
  Function: Catalyzes the oxidation of either pyridoxine 5'-phosphate (PNP) or pyridoxamine 5'-phosphate (PMP) into pyridoxal 5'-phosphate (PLP).
  Evidence for the pathway: by sequence model

Sub-pathway: pyridoxal 5'-phosphate from pyridoxine 5'-phosphate
Step 1 of 1: Pyridoxine/pyridoxamine 5'-phosphate oxidase, gene pdxH (Spea_2477), UniProt A8H5G0, EC 1.4.3.5
  pyridoxamine 5'-phosphate + O2 + H2O = pyridoxal 5'-phosphate + H2O2 + NH4(+) [RHEA:15817]
  pyridoxine 5'-phosphate + O2 = pyridoxal 5'-phosphate + H2O2 [RHEA:15149]
  Cofactors: FMN
  Function: Catalyzes the oxidation of either pyridoxine 5'-phosphate (PNP) or pyridoxamine 5'-phosphate (PMP) into pyridoxal 5'-phosphate (PLP).
  Evidence for the pathway: by sequence model
